Complex: Usher complex (ADGRV1, USH2A, USH1C, USH1G)
Organism: Bos taurus
Source: CORUM 5.0

Subunits:
ADGRV1
USH1C
USH1G
USH2A